SBML model, repository sybila/biodivine-boolean-models: IL-1 Signaling (part 1 of 4)

Publication: PMID 21968890

The pro-inflammatory cytokines interleukin 1 (IL-1) and 6 (IL-6) are crucially involved in the regulation of a multitude of physiological processes, in particular coordinating the immune response upon bacterial infection and tissue injury. Both interleukins induce complex signalling cascades and trigger the production of mitogenic, pro-proliferative, anti-apoptotic, chemotactic, and pro-angiogenic factors thereby affecting the delicate balance between regenerationvs. invasive growth, tumourigenesis and metastasis. Moreover, several links to insulin resistance have been found within their associated signalling networks. Focusing on this from a systems biology perspective, we introduce comprehensive large-scale network models of IL-1 and IL-6 signalling which are based on a logical modelling approach and reflect the current biological knowledge. Theoretical network analysis enabled us to uncover general topological features and to make testable predictions on the stimulus-response behaviour of the networks. In this context, non-intuitive network-wide species dependencies as well as structures of regulatory feedback and feed-forward mechanisms could be characterised. By integrating high-throughput phosphoproteomic data from primary human hepatocytes we optimised the model structures to obtain models with high prediction accuracy for hepatocytes. Our model-based data analysis, for instance, suggested model modifications regarding (i) Akt contribution to IL-1-stimulated p38 MAPK activation and (ii) insignificant p38 MAPK activation in response to IL-6. In light of the presented results and in conjunction with the detailed model documentations, both models hold great potential for theoretical studies and practical applications.

Compartments: extracellular; cytosol

Species
- socs3: symbol S_7; in extracellular; fixed. Suppressor of cytokine signaling 3 [Homo sapiens(human)]
- socs1: symbol S_13; in extracellular; fixed. Suppressor of cytokine signaling 1 [Homo sapiens(human)]
- ikka: symbol S_29; in extracellular; fixed. Nuclear factor of kappa light polypeptide gene enhancer in B-cells inhibitor, alpha
- pten: symbol S_33; in extracellular; fixed. Phosphatase and tensin homolog
- irakm: symbol S_41; in extracellular; fixed. Inducible negative regulator, restricted to monocytes/macrophages. Interleukin-1 receptor-associated kinase 3 [Homo sapiens (human)]
- abin2: symbol S_43; in extracellular; fixed. UniProt ID:Q8NFZ5 TNFAIP3-interacting protein 2
- sil1r12: symbol S_51; in extracellular; fixed. Soluble IL-RI/II (IL-1R, type I or II) [1]. Interleukin 1 receptor, type
- pdk1: symbol S_61; in extracellular; fixed. 3-phosphoinositide-dependent protein kinase 1 Uniprot ID: Q15118 Gene Name: PDPK1
- trika1: symbol S_75; in extracellular; fixed. TRAF6-regulated IKK activator 1 Dimeric E2 enzyme consists of [1]: Ubiquitin-conjugating enzyme E2N [Homo sapiens (human)]
- ikkb: symbol S_76; in extracellular; fixed. Inhibitor of kappa light polypeptide gene enhancer in B-cells, kinase beta [Homo sapiens(human)]
- src: symbol S_85; in extracellular; fixed. v-src avian sarcoma (Schmidt-Ruppin A-2) viral oncogene homolog [Homo sapiens (human)]
- ck2: symbol S_106; in extracellular; fixed. Name: Casein Kinase II Heterotetramer composed of two catalytic subunits (alpha chain and/or alpha' chain) and two regulatory subunits (beta chains) Alpha Subun
- mtorc2: symbol S_107; in extracellular; fixed. mTOR complex 2 consists of [1]: Mechanistic target of rapamycin (serine/threonine kinase) UniProt ID: P42345
- smyd88: symbol S_112; in extracellular; fixed. Short myD88 protein (no intermediary domain, amino acids 110-157) Myeloid differentiation primary response 88 [Homo sapiens(human)]
- cebpd: symbol S_1; in cytosol; initial 0; levels 0-1. UniProt ID: P49716 Recommended name: CCAAT/enhancer-binding protein delta
- dum_cebp_saa: symbol S_2; in cytosol; initial 0; levels 0-1. Dummy Species [1].
- tpl2_degr: symbol S_3; in cytosol; initial 0; levels 0-1. TPL2 proteolysis/degradation [1]. Tumor progression locus-2 [Homo sapiens (human)]
- il8: symbol S_4; in cytosol; initial 0; levels 0-1. Interleukin 8 [Homo sapiens (human)]
- tdum_a20_traf6_ub: symbol S_5; in cytosol; initial 0; levels 0-1. Timescale dummy species [1].
- tak1_tab: symbol S_6; in cytosol; initial 0; levels 0-1. Pre-associated TAK1:TAB1:TAB2/3 complex [1]: Nuclear receptor subfamily 2, group C, member 2 [Homo sapiens (human)]
- cfos: symbol S_8; in cytosol; initial 0; levels 0-1. UniProt ID: P01100
- sil1r_ap: symbol S_9; in cytosol; initial 0; levels 0-1. soluble IL-1R accessory protein Gene Name: IL1RAP Uniprot ID: Q9NPH3 Gene ID: 3556
- p50: symbol S_10; in cytosol; initial 0; levels 0-1. Nuclear factor of kappa light polypeptide gene enhancer in B-cells 1 [Homo sa
- cjun: symbol S_11; in cytosol; initial 0; levels 0-1. Sub unit of homo- or heterodimer protein: Ap1 UniProt ID: P05412 Recommended name: Transcription factor AP-1
- pip3: symbol S_12; in cytosol; initial 0; levels 0-1. Phosphatidylinositol Triphosphate PubChem ID:
- p105_degr: symbol S_14; in cytosol; initial 0; levels 0-1. Complete and/or limited proteasomal degradation of p105 [1]. Nuclear factor
- traf6_ub: symbol S_15; in cytosol; initial 0; levels 0-1. Ubiquinated TNF receptor-associated factor 6 [1]. TNF receptor-associated factor 6, E3 ubiquitin protein ligase [Homo sapiens (human)]
- dum_mek4_or_7_jnk: symbol S_16; in cytosol; initial 0; levels 0-1. Dummy Species [1].
- ikka_a: symbol S_17; in cytosol; initial 0; levels 0-1. Activated (canonical) IKK complex; attributable to catalytic IKKa activity [1].
- pro_hgf: symbol S_18; in cytosol; initial 0; levels 0-1. Inactive HGF precursor Hepatocyte growth factor (hepapoietin A; scatter factor) [Homo sapiens (human)] UniProt ID:&n
- inos: symbol S_19; in cytosol; initial 0; levels 0-1. Nitric oxide synthase 2, inducible [Homo sapiens
- ikkab_nemo: symbol S_20; in cytosol; initial 0; levels 0-1. Canonical heterotrimeric NEMO-containing IKKB kinase (IKK) complexes [1].
- tdum_irak1c_irak12: symbol S_21; in cytosol; initial 0; levels 0-1. Timescale dummy species [1].
- nuc_p38: symbol S_22; in cytosol; initial 0; levels 0-1. Mitogen-activated protein kinase 11 [Homo sapiens(human)]
- nemo: symbol S_23; in cytosol; initial 0; levels 0-1. Inhibitor of kappa light polypeptide gene enhancer in B-cells, kinase gamma [Homo sapiens (human)]
- dum_sap1_or_elk_cfos: symbol S_24; in cytosol; initial 0; levels 0-1. Dummy Species [1].
- il6: symbol S_25; in cytosol; initial 0; levels 0-1. Interleukin 6 (interferon, beta 2) [Homo sapiens(human)]
- saa: symbol S_26; in cytosol; initial 0; levels 0-1. Serum amyloid A1 [Homo sapiens (human)] UniProt ID: P0DJI8
- dum_cebp_cox2: symbol S_27; in cytosol; initial 0; levels 0-1. Dummy Species [1].
- dum_ikkab_or_ikkbb_nemo_ikkb_a: symbol S_28; in cytosol; initial 0; levels 0-1. Dummy Species [1].
- il1ra: symbol S_30; in cytosol; initial 0; levels 0-1. Interleukin 1 receptor antagonist [
- dum_tak1_tab_or_mekk3_ikkb_a: symbol S_31; in cytosol; initial 0; levels 0-1. Dummy Species [1].
- ikkb_a: symbol S_32; in cytosol; initial 0; levels 0-1. Activated (canonical) IKK complex; primarily attributable to catalytic IKKb activity [1].
- dum_il1_r1: symbol S_34; in cytosol; initial 0; levels 0-1. Dummy Species [1].